MNXR143683: N-acetyl-alpha-neuraminate 2-epimerase

Reaction: N-acetyl-beta-neuraminate = N-acetyl-alpha-neuraminate
Mass and charge balanced.
EC numbers: 5.1.3.24 (N-acetylneuraminate epimerase)

The same reaction in each source database:
- KEGG R09797 (N-acetyl-alpha-neuraminate 2-epimerase): N-Acetyl-alpha-neuraminate <=> N-Acetyl-beta-neuraminate
- MetaCyc RXN0-5329: N-acetyl-alpha-neuraminate <=> N-acetyl-beta-neuraminate
- Rhea 25233: N-acetyl-alpha-neuraminate = N-acetyl-beta-neuraminate
- ModelSEED rxn16638 (N-acetyl-alpha-neuraminate 2-epimerase; N-acetylneuraminate epimerase; N-acetylneuraminate mutarotase; R09797; YjhT; sialic acid epimerase): N-Acetyl-alpha-neuraminate = N-Acetyl-beta-neuraminate
